NCOA4: pathway-derived functional interactions
Reactome functional interaction network. Organism: Homo sapiens.

- NCOA4 is acted on by [activation] AJUBA.
- NCOA4 is acted on by [expression control] BRCA1, CTCF, CTCFL, FOXA2, TAL1.
- NCOA4 is functionally linked, without direction, to [same complex, shared input] AR, ASH2L, CCNC, CDK8, CREBBP, DPY30, EP300, H3-3A, H3C1, H3C15, H4C1, KDM6A, KMT2D, MED1, MED10, MED12, MED13, MED14, MED16, MED17, MED20, MED23, MED24, MED27, MED30, MED31, MED4, MED6, MED7, NCOA6, PAGR1, PAXIP1, PPARG, PPARGC1A, PPARGC1B, RBBP5, RXRA, WDR5.
- NCOA4 is inhibited by (-) [inhibition] CDK5.